Quercetin 3-sulfate
KEGG compound C00616

[Properties]
- Formula: C15H10O10S
- Exact mass: 381.9995
- Mol weight: 382.30

[Reactions]
- 3'-Phosphoadenylyl sulfate + Quercetin <=> Adenosine 3',5'-bisphosphate + Quercetin 3-sulfate (R02159, EC 2.8.2.25)
- 3'-Phosphoadenylyl sulfate + Quercetin 3-sulfate <=> Adenosine 3',5'-bisphosphate + Quercetin 3,3'-bissulfate (R02632, EC 2.8.2.26)
- 3'-Phosphoadenylyl sulfate + Quercetin 3-sulfate <=> Adenosine 3',5'-bisphosphate + Quercetin 3,4'-bissulfate (R02633, EC 2.8.2.27)

[Pathways]
- Flavone and flavonol biosynthesis (map00944)

[Classification]
- Lipids > PK  Polyketides > PK12 Flavonoids > PK1211 Flavones and Flavonols
- Phytochemical compounds > Flavonoids > Flavonoids > Flavonols

[Cross-references]
- PubChem: 3890
- ChEBI: 17730
- LIPIDMAPS: LMPK12112304
- KNApSAcK: C00004956
- NIKKAJI: J87.897I
